PARP15: pathway-derived functional interactions
Reactome functional interaction network. Organism: Homo sapiens.

PARP15 is acted on by [expression control] EP300.